Canonical TGFB signaling regulates the relationship between prenatal maternal depression and amygdala development in early life
Canonical TGF-β signaling regulates the relationship between prenatal maternal depression and amygdala development in early life. Anqi Qiu, et al. Transl Psychiatry. 2021;11:170. PMC7961018, F1

Canonical transforming growth factor beta (TGF-β) signaling is a process that involves ligands (TGF-β1, TGF-β2, TGF-β3), receptors (TGFBRI/II/III), receptor-activated SMADs (R-Smads: Smad2/3; I-Smads: Smad7), and the common Smad (co-Smad: Smad4). TGF-β superfamily ligands bind to a type II receptor, which recruits and phosphorylates a type I receptor. The type I receptor then phosphorylates R-Smads that can bind Smad4. R-Smads/co-Smad complexes accumulate in the nucleus where they act as transcription factors and participate in the regulation of target gene expression.

Candidate Homo sapiens genes, from OCR of the figure and alias matching: TGFBR3, SMAD7, SMAD2, SMAD4, SMAD3
Candidate Mus musculus genes, from OCR of the figure and alias matching: Tgfbr3, Tgfbr2, Smad7, Smad2, Smad4, Smad3
